MNXR192582: inositol-hexakisphosphate 5-kinase

Reaction: 5-diphospho-1D-myo-inositol 1,2,3,4,6-pentakisphosphate + 14 H(+) + ATP = 5,6-bis(diphospho)-1D-myo-inositol tetrakisphosphate + ADP
Mass and charge balanced.
Compounds:
- 5-diphospho-1D-myo-inositol 1,2,3,4,6-pentakisphosphate (MNXM1102135; chebi:58628), C6H6O27P7, charge -13, SMILES O=P([O-])([O-])O[C@H]1[C@@H](OP(=O)([O-])[O-])[C@H](OP(=O)([O-])[O-])[C@@H](OP(=O)([O-])OP(=O)([O-])[O-])[C@H](OP(=O)([O-])[O-])[C@H]1OP(=O)([O-])[O-]
- H(+) (MNXM1; mnx:PROTON), H, charge 1, SMILES [H+]
- ATP (MNXM3; chebi:30616), C10H12N5O13P3, charge -4, SMILES NC1=NC=NC2=C1N=CN2[C@@H]1O[C@H](COP(=O)([O-])OP(=O)([O-])OP(=O)([O-])[O-])[C@@H](O)[C@H]1O
- 5,6-bis(diphospho)-1D-myo-inositol tetrakisphosphate (MNXM1105800; chebi:52965), C6H20O30P8, charge 0, SMILES O=P(O)(O)O[C@@H]1[C@H](OP(=O)(O)O)[C@@H](OP(=O)(O)O)[C@H](OP(=O)(O)OP(=O)(O)O)[C@@H](OP(=O)(O)OP(=O)(O)O)[C@@H]1OP(=O)(O)O
- ADP (MNXM40333; chebi:456216), C10H12N5O10P2, charge -3, SMILES NC1=NC=NC2=C1N=CN2[C@@H]1O[C@H](COP(=O)([O-])OP(=O)([O-])[O-])[C@@H](O)[C@H]1O
EC numbers: 2.7.4.21 (inositol-hexakisphosphate 5-kinase); 2.7.4.24 (diphosphoinositol-pentakisphosphate 1-kinase)

The same reaction in each source database:
- SABIO-RK 14397: ATP + 5-PP-InsP5 = ADP + Bisdiphosphoinositol tetrakisphosphate
